A KEGG ortholog group

## Pathways
MicroRNAs in cancer (map05206)

## Functional classification
KEGG Orthology (KO) > Brite Hierarchies > Protein families: signaling and cellular processes > Exosome
KEGG Orthology (KO) > Brite Hierarchies > RNA family > Non-coding RNAs
Exosome > Exosomal RNA > Exosomal RNA of breast milk
Non-coding RNAs > Other eukaryotic RNA > Micro RNA

This ortholog is microRNA 223.
KEGG ortholog K17001
Symbol: MIR223

## Genes in model organisms
Homo sapiens (human): MIR223
Mus musculus (house mouse): Mir223
Rattus norvegicus (rat): Mir223
Danio rerio (zebrafish): mir223

## References
Jia CY et al. MiR-223 suppresses cell proliferation by targeting IGF-1R. PLoS One 6:e27008 (2011) PMID:22073238
